Olfr571 (MGI:MGI:3030405)
Organism: Mus musculus
Type: Gene Ontology causal activity model

Annotated activities:
- Or51s1 acts causally upstream of or within sensory perception of smell [sequence alignment: PMID 14611657]
- Or51s1 acts causally upstream of or within G protein-coupled receptor signaling pathway [sequence alignment: PMID 14611657]
- Or51s1 has olfactory receptor activity [sequence alignment: PMID 14611657]
Other statements:
- Or51s1 (located in membrane) [sequence alignment: PMID 14611657]